Reaction: 2,6-Dihydroxynicotinate (MNXM1369056) + O2 (MNXM735438) + H2O (WATER) = CO2 (MNXM13) + H(+) (MNXM1) + formate (MNXM39) + maleamate (MNXM902)
Mass and charge balanced.
Compounds:
- 2,6-Dihydroxynicotinate (MNXM1369056; seedM:cpd11202), C6H4NO4, charge -1, SMILES O=C1CC=C(C(=O)[O-])C(=O)N1
- O2 (MNXM735438; chebi:15379), O2, charge 0, SMILES O=O
- H2O (WATER; mnx:WATER), H2O, charge 0, SMILES [H]O[H]
- CO2 (MNXM13; chebi:16526), CO2, charge 0, SMILES O=C=O
- H(+) (MNXM1; mnx:PROTON), H, charge 1, SMILES [H+]
- formate (MNXM39; chebi:15740), CHO2, charge -1, SMILES [H]C(=O)[O-]
- maleamate (MNXM902; chebi:16146), C4H4NO3, charge -1, SMILES NC(=O)/C=C\C(=O)[O-]

The same reaction in each source database:
- ModelSEED: H2O + O2 + 2,6-Dihydroxynicotinate = CO2 + Formate + H+ + Maleamate

Names: R07983

Source identifiers: ModelSEED rxn07773
MetaNetX MNXR197396
